PLCH1, phospholipase C, eta 1 (Homo sapiens)
============================================

Lipid-related gene in the LIPID MAPS Proteome Database (LMP006662). Gene ID 23007. UniProt Q4KWH8.

Synonyms: PLCL3
Map Location: 3q25.31
EC Number: 3.1.4.11
Summary: PLCH1 is a member of the PLC-eta family of the phosphoinositide-specific phospholipase C (PLC) superfamily of enzymes that cleave phosphatidylinositol 4,5-bisphosphate (PtdIns(4,5)P2) to generate second messengers inositol 1,4,5-trisphosphate (IP3) and diacylglycerol (DAG) (Hwang et al., 2005 [PubMed 15702972]).[supplied by OMIM, Jun 2009]
Catalytic Activity: 1-phosphatidyl-1D-myo-inositol 4,5- bisphosphate + H(2)O = 1D-myo-inositol 1,4,5-trisphosphate + diacylglycerol.
Cofactor: Name=Ca(2+); Xref=ChEBI
Function: The production of the second messenger molecules diacylglycerol (DAG) and inositol 1,4,5-trisphosphate (IP3) is mediated by calcium-activated phosphatidylinositol-specific phospholipase C enzymes.
Similarity: Contains 1 C2 domain. {ECO
Similarity: Contains 1 PH domain. {ECO
Similarity: Contains 1 PI-PLC X-box domain. {ECO
Similarity: Contains 1 PI-PLC Y-box domain. {ECO
Similarity: Contains 2 EF-hand domains. {ECO
Subcellular Location: Cytoplasm . Membrane .
Tissue Specificity: Expressed in brain and to a lower extent in lung. In brain, it is found in cerebrum, cerebellum and spinal cord.
BioCyc pathways: D-myo-inositol (1,4,5)-trisphosphate biosynthesis; D-myo-inositol-5-phosphate metabolism
Reactome pathways: Inositol phosphate metabolism; Synthesis of IP3 and IP4 in the cytosol
GO function: calcium-dependent phospholipase C activity (IDA); calcium ion binding (IEA); phosphatidylinositol phospholipase C activity (IEA); signal transducer activity (IEA)
GO process: inositol phosphate metabolic process (TAS); lipid catabolic process (IEA); phosphatidylinositol-mediated signaling (IDA); small molecule metabolic process (TAS)
GO component: cytoplasm (IDA); cytosol (IEA); plasma membrane (TAS)
Domains: 1-phosphatidylinositol 4,5-bisphosphate phosphodiesterase eta-1; C2 domain; EF-Hand 1, calcium-binding site; EF-hand domain; EF-hand domain pair; PLC-like phosphodiesterase, TIM beta/alpha-barrel domain; Phosphoinositide phospholipase C family; Phospholipase C, phosphatidylinositol-specific , X domain; Phospholipase C, phosphatidylinositol-specific, Y domain; Phospholipase C, phosphoinositol-specific, EF-hand-like; Pleckstrin homology domain; Pleckstrin homology-like domain